# [myelin-proteolipid] O-palmitoyltransferase
EC 2.3.1.100
Class: Transferases > Acyltransferases > Transferring groups other than aminoacyl groups
Systematic name: palmitoyl-CoA:[myelin-proteolipid] O-palmitoyltransferase
Also called: myelin PLP acyltransferase; acyl-protein synthetase; myelin-proteolipid O-palmitoyltransferase

[Reaction]
* palmitoyl-CoA + [myelin proteolipid] = CoA + O-palmitoyl-[myelin proteolipid]

[Reactions in KEGG]
* Palmitoyl-CoA + Myelin proteolipid <=> CoA + Myelin proteolipid O-palmitoylprotein (R04022)

[Substrates]
* palmitoyl-CoA; myelin proteolipid

[Products]
* CoA; O-palmitoyl-[myelin proteolipid]

[Comment]
* The enzyme in brain transfers long-chain acyl residues to the endogenous myelin proteolipid

[History]
* EC 2.3.1.100 created 1989

[References]
* Bizzozero OA et al. Acylation of endogenous myelin proteolipid protein with different acyl-CoAs. J Biol Chem 262:2138-45 (1987) PMID:3818589
